Text mining of the figure suggests these Homo sapiens genes: CHRM3, HTR2A, PLCB4, EGFR, GNAQ, PRKCA, PRKCB, PLCB1, ERBB4, PTGFR, SYK, PLCG2, RYR2, TTN, RYR3, ITGB3, ITGA4, HSPG2, FN1, CD36, AGRN, ITGB6, SDC2, ITGA1, LAMA3, PTGER3

Caption: Protein interaction network of AF associated genes assigned to calcium signaling (A,B) and ECM–receptor interaction pathway (C,D) based on APID level 1 evidence level (A,C) and APID level 2 evidence level data which were validated at least twice (B,D). Hub proteins are marked yellow.
Paper: Identification of Central Regulators of Calcium Signaling and ECM–Receptor Interaction Genetically Associated With the Progression and Recurrence of Atrial Fibrillation. Petra Büttner, et al. Front Genet. 2018;9:162. PMC5964985, FIGURE 2
Pathway figure: Atrial fibrillation genes in calcium signaling and ECM–receptor interaction
